Text mining of the figure suggests these Homo sapiens genes: PDK1, BAD, BAX, CASP9, CASP3

Caption: DT-13 promoted mitochondrial apoptosis and inhibited metastasis via suppressing PI3K/Akt pathway.
Paper: DT-13 Inhibits Proliferation and Metastasis of Human Prostate Cancer Cells Through Blocking PI3K/Akt Pathway. Zhengming Wang, et al. Front Pharmacol. 2018;9:1450. PMC6292965, FIGURE 9
Pathway figure: DT-13 promoted mitochondrial apoptosis and inhibited metastasis via suppressing PI3K/Akt pathway
